Organism: Homo sapiens
EC: 3.6.4.-
Specific function: DNA helicase that possesses intrinsic ATP-dependent nucleosome-remodeling activity and is both required for DNA repair and heterochromatin organization. Promotes DNA end resection of double-strand breaks (DSBs) following DNA damage: probably acts by weakening histone DNA interactions in nucleosomes flanking DSBs. Required for the restoration of heterochromatin organization after replication. Acts at replication sites to facilitate the maintenance of heterochromatin by directing H3 and H4 histones deacetylation, H3 'Lys-9' trimethylation (H3K9me3) and restoration of silencing.

Associated metabolites
Adenosine triphosphate; Water; ADP; Phosphate

Gene Ontology
Biological process: protein homooligomerization; positive regulation of transcription, DNA-dependent; DNA double-strand break processing; ATP-dependent chromatin remodeling; histone H3 deacetylation; chromosome separation; histone H4 deacetylation; regulation of DNA recombination; nucleotide metabolic process
Cellular component: site of double-strand break; nuclear replication fork; heterochromatin; nuclear matrix
Molecular function: helicase activity; DNA binding; ATP binding

Protein: SWI/SNF-related matrix-associated actin-dependent regulator of chromatin subfamily A containing DEAD/H box 1 (gene SMARCAD1, UniProt Q9H4L7, HMDBP11960, locus 4q22-q23); also called ATP-dependent helicase 1, hHEL1